Organism: Pseudomonas aeruginosa PAO1
Location: Cytoplasmic
General function: regulation of transcription, DNA-templated
Specific function: sequence-specific DNA binding transcription factor activity

## Gene Ontology
Function: sequence-specific DNA binding transcription factor activity
Process: regulation of transcription, DNA-templated

Protein: probable transcriptional regulator (PA0272)